Organism: Homo sapiens
Source: HPA subcellular, main location

Members (4):
- CHMP1B, KIF4A, KIF4B, MBD5

Category: Midbody;Nucleoplasm